kuwanon G
Homo sapiens, Comparative Toxicogenomics Database, MeSH C095194

Kuwanon G results in decreased activity of protein:
- CES2 (PMID 27702666)
